Sodium hydroxide (JP18/NF)
KEGG drug D01169
Also called: Sodium hydroxide (TN)

Properties
* Formula: Na. OH
* Exact mass: 39.9925
* Mol weight: 40.00

Efficacy
* Pharmaceutic aid (alkalizing, caustic)

Classification
* Therapeutic category of drugs in Japan > 7  Agents not mainly for therapeutic purpose > 71  Dispensing medicines > 719  Miscellaneous > 7190  Miscellaneous
* Drugs listed in the Japanese Pharmacopoeia > Chemicals

Comment
* Same as: C12569
* Therapeutic category: 7190
* Product: D01169<JP>
* Product (mixture): D06417<JP>

Cross-references
* CAS: 1310-73-2
* PubChem: 7848232
* NIKKAJI: J44.032I
